Organism: Homo sapiens
Source: UniProt tissue, tissue

Members (3):
1. POMGNT1, PTCRA, ZNF366

Category: Immature